NNC 55-0396
Mus musculus, Comparative Toxicogenomics Database, MeSH C484287

Effects on cell and tissue processes:
- NNC 55-0396 inhibits the reaction [Cyclophosphamide results in increased behavioral response to chemical pain], in Urinary Bladder (PMID 29129814)
- NNC 55-0396 inhibits the reaction [Cyclophosphamide results in increased sensory perception of pain], in Urinary Bladder (PMID 29129814)
